AFG3L2 (AFG3 ATPase family gene 3-like 2 (S. cerevisiae))
Signalling relations curated in SPIKE. Organism: Homo sapiens.

- Interacts with: BECN1 (IP) [PMID 20562859]; TNFRSF1A (Y2H) [PMID 14743216, 17145710]; PHC2 (IP) [PMID 16169070, 16713569]